MNXR180263: TR_met513_c_r

Reaction: trans-zeatin (MNXM1371472) [side 1] = trans-zeatin (MNXM1371472) [side 2]
Mass and charge balanced. Transport between compartments.
Compounds:
- trans-zeatin (MNXM1371472; chebi:16522), C10H13N5O, charge 0, SMILES C/C(=C\CNC1=NC=NC2=C1N=CN2)CO

The same reaction in each source database:
- ModelSEED rxn33051 (TR_met513_c_r): Zeatin [inside] = Zeatin [outside]
- ModelSEED rxn33052 (TR_met513_c_p): Zeatin [inside] = Zeatin [outside]
- ModelSEED rxn33053 (TR_met513_c_v): Zeatin [inside] = Zeatin [outside]
